AMPK group
Saccharomyces cerevisiae, Phospho.ELM

Substrates and sites (1):
- ADR1 (DNA-binding transcription factor ADR1): S230 KYLKKLTRRASFSAQSASSYA; PMID 8910470

Sites on further substrates, whose names and species are missing from this copy:
- T172 NMMSDGEFLRTSCGSPNYAAP; PMID 8910387
